Alisertib (USAN)
KEGG drug D10085

Properties:
  Formula: C27H20ClFN4O4
  Exact mass: 518.1157
  Mol weight: 518.92

Efficacy:
  Antineoplastic, Serine/threonine kinase inhibitor

Targets:
  AURKA

Classification:
  Target-based classification of drugs > Protein kinases > Serine/threonine kinases > AGC group > AURKA

Comment:
  Chemical structure group: DG01855

Cross-references:
  CAS: 1028486-01-2
  PubChem: 135626804
  ChEBI: 125628
  PDB-CCD: A5B[PDBj]
  LigandBox: D10085
